enabled by rp1l1a Drer
GO-CAM causal activity model. Organism: Danio rerio.
Gene products: rp1l1a

Activities:
1. activity of rp1l1a [PMID 33007938]
   is causally upstream of or within photoreceptor cell outer segment organization [PMID 33007938]